SPTSSA (chromosome 14 open reading frame 147)
Signalling relations curated in SPIKE. Organism: Homo sapiens.

Interacts with: TUBB (Y2H) [PMID 16169070]; TUBB4A (Y2H) [PMID 17145710]; TUBB3 (IP) [PMID 16169070]